Organism: Exiguobacterium sp. (strain ATCC BAA-1283 / AT1b)

Member: Glycogen synthase, gene glgA (EAT1b_2435), UniProt C4L3L1, EC 2.4.1.21
  [(1->4)-alpha-D-glucosyl](n) + ADP-alpha-D-glucose = [(1->4)-alpha-D-glucosyl](n+1) + ADP + H(+) [RHEA:18189]
  Evidence for the pathway: by sequence model

Pathway: glycogen biosynthesis (glycan biosynthesis) in Exiguobacterium sp. (strain ATCC BAA-1283 / AT1b).
